Reaction: 3alpha-hydroxy-5beta-androstan-17-one:NADP+ oxidoreductase (B-specific)
KEGG reaction R04310

[Equation]
Etiocholanolone + NADP+ <=> 5beta-Androstane-3,17-dione + NADPH + H+

[Compounds]
- NADPH (C00005, C21H30N7O17P3)
- NADP+ (C00006, C21H29N7O17P3)
- H+ (C00080, H)
- 5beta-Androstane-3,17-dione (C03772, C19H28O2)
- Etiocholanolone (C04373, C19H30O2)

[Substrate-product pairs]
- NADPH / NADP+ (RC00001)
- 5beta-Androstane-3,17-dione / Etiocholanolone (RC00144)

[Pathways]
- Steroid hormone biosynthesis (map00140)

[Enzymes]
- 3alpha-hydroxysteroid 3-dehydrogenase (Si-specific) (EC 1.1.1.50)

[Orthologs]
- 3alpha-hydroxysteroid 3-dehydrogenase / chlordecone reductase (AKR1C4, K00037): human AKR1C4
